Reaction catalysed:
- fumitremorgin C + 2 reduced [NADPH--hemoprotein reductase] + 2 O2 = 12alpha,13alpha-dihydroxyfumitremorgin C + 2 oxidized [NADPH--hemoprotein reductase] + 2 H2O + 2 H(+)
Rhea reactions: fumitremorgin C + 2 reduced [NADPH--hemoprotein reductase] + 2 O2 = 12alpha,13alpha-dihydroxyfumitremorgin C + 2 oxidized [NADPH--hemoprotein reductase] + 2 H2O + 2 H(+) (RHEA:35967)
Cofactors recorded on its proteins: heme (3)
Pathways recorded on its proteins:
- Mycotoxin biosynthesis (3)

Swiss-Prot proteins (3 in 3 organisms):
- Aspergillus fischeri (strain ATCC 1020 / DSM 3700 / CBS 544.65 / FGSC A1164 / JCM 1740 / NRRL 181 / WB 181) (Neosartorya fischeri): ftmG (A1DA65)
- Aspergillus fumigatus (Neosartorya fumigata): ftmG (B9WZX6)
- Aspergillus fumigatus (strain ATCC MYA-4609 / CBS 101355 / FGSC A1100 / Af293) (Neosartorya fumigata): ftmG (Q4WAX0)

This is EC 1.14.14.119, fumitremorgin C monooxygenase.
Class: Oxidoreductases (EC 1.-.-.-) > Acting on paired donors, with incorporation or reduction of molecular oxygen. The oxygen incorporated need not be derived from O2 (EC 1.14.-.-) > With reduced flavin or flavoprotein as one donor, and incorporation of one atom of oxygen (EC 1.14.14.-)
Comments:
- A cytochrome P450 (heme-thiolate) protein.
- Involved in the biosynthetic pathway of the indole alkaloid verruculogen.
- Formerly EC 1.14.13.177.
